Text mining of the figure suggests these Homo sapiens genes: EGFR, GLA, SHE, GRB2, EBAG9, BCL2, KRT19, CTSD, POR, RARA

Caption: Estrogen signaling pathway (the pink nodes represent potential targets, the red nodes represent verified targets, the arrows represent the activation effect, and the T arrows represent the inhibition effect)
Paper: Investigation of anti-osteoporosis mechanisms of Rehmanniae Radix Preparata based on network pharmacology and experimental verification. Li Ou, et al. J Orthop Surg Res. 2021;16:599. PMC8515747, F9
Pathway figure: Investigation of anti-osteoporosis mechanisms of Rehmanniae Radix Preparata based on network pharmacology and experimental verification
